Candidate Homo sapiens genes, from OCR of the figure and alias matching: CXCL1, CCL20, ARG1, MMP9, JUN, PTGS2, CXCL10, NCAM1, MYC, FOXM1, BUB1, CCNB2, CDKN3, MXD1, TOP2A

Caption: Ingenuity Pathway analysis (IPA) illustrates the association between the transcription factors FOXM1, JUN, MXD1 and MYC and differentially expressed genes in CIN3/AIS and normal biopsies, limited to z score, ≥2 (activation) and ≤−2 (inhibition) and overlay of KIAA0101.
Paper: High-Grade Cervical Intraepithelial Neoplasia (CIN) Associates with Increased Proliferation and Attenuated Immune Signaling. Irene Tveiterås Øvestad, et al. Int J Mol Sci. 2022 Jan;23(1):373. PMC8745058, F4
Pathway figure: High-Grade Cervical Intraepithelial Neoplasia (CIN) Associates with Increased Proliferation and Attenuated Immune Signaling
